Zdhhc6, zinc finger, DHHC-type containing 6 (Rattus norvegicus)
============================================================

Lipid-related gene in the LIPID MAPS Proteome Database (LMP013457). Gene ID 361771. UniProt Q32PY5.

Alternate names: palmitoyltransferase ZDHHC6; probable palmitoyltransferase ZDHHC6; zinc finger, DHHC domain containing 6; membrane-associated DHHC6 zinc finger protein;
Map Location: 1q55
EC Number: 2.3.1.225
Catalytic Activity: Palmitoyl-CoA + [protein]-L-cysteine = [protein]-S-palmitoyl-L-cysteine + CoA
Similarity: Belongs to the DHHC palmitoyltransferase family
Similarity: Contains 1 DHHC-type zinc finger
Similarity: Contains DHHC-type zinc finger
GO function: protein-cysteine S-palmitoyltransferase activity (IEA); zinc ion binding (IEA)
GO process: protein palmitoylation (IEA)
GO component: endoplasmic reticulum (IEA); integral component of membrane (IEA)
Domains: SH3_domain; Variant SH3 domain; Zinc finger, DHHC-type, palmitoyltransferase